Organism: Bacillus subtilis 168
Source: DBTBS 4.1
Positions: relative to the transcription start

Repressed targets (5):
- rapD, response regulator aspartate phosphatase: SigA/SigX promoter, Ogura M & Fujita Y (2007): AR DB RG GS
Operon rapG-phrG
  - rapG, response regulator aspartate phosphatase: SigA promoter, site CTTCATATATTGACTAGAGGATTTTACAT at -55:-27, Hayashi K, et al. (2006): RG DB AR PE GS FT
  - phrG, secreted regulator of the activity of phosphatase RapG
Operon rapH-phrH
  - rapH, response regulator aspartate phosphatase: SigA promoter, site TGTGGTTGACAATAAGTGAATACTATATGA at -149:-120, Hayashi K, et al. (2006): RG DB AR PE GS FT SDM; SigA promoter, site AAAAAAACAAATTGACAGGATGAAAAAACAA at -76:-46, Hayashi K, et al. (2006): RG DB AR PE GS FT SDM
- yvaM, putative hydrolase: Hayashi K, et al. (2006): AR DB GS

Regulon: YvaN regulon
None
Consensus sequence: ATTGAC
